# Chloroprocaine hydrochloride (USP)
KEGG drug D00732
Also called: Clorotekal (TN); Iheezo (TN); Nesacaine (TN)

Properties:
  Formula: C13H19ClN2O2. HCl
  Exact mass: 306.0902
  Mol weight: 307.21

Efficacy:
  Anesthetic (local)

Targets:
  SCN1A
  SCN2A
  SCN3A
  SCN4A
  SCN5A
  SCN8A
  SCN9A
  SCN10A
  SCN11A

Pathways of the targets:
  Dopaminergic synapse (hsa04728)

Class:
  Neuropsychiatric agent
  DG02030  Anesthetics
  DG01675  Local anesthetic
  DG01674  Esterified local anesthetic

Classification:
  Anatomical Therapeutic Chemical (ATC) classification > N NERVOUS SYSTEM > N01 ANESTHETICS > N01B ANESTHETICS, LOCAL > N01BA Esters of aminobenzoic acid > N01BA04 Chloroprocaine
  Anatomical Therapeutic Chemical (ATC) classification > S SENSORY ORGANS > S01 OPHTHALMOLOGICALS > S01H LOCAL ANESTHETICS > S01HA Local anesthetics > S01HA08 Chloroprocaine
  Drug groups > Neuropsychiatric agent > DG02030  Anesthetics > DG01675  Local anesthetic > DG01674  Esterified local anesthetic > DG00800  Chloroprocaine
  Target-based classification of drugs > Ion channels > Voltage-gated ion channels > Sodium channels > SCN1A
  Target-based classification of drugs > Ion channels > Voltage-gated ion channels > Sodium channels > SCN2A
  Target-based classification of drugs > Ion channels > Voltage-gated ion channels > Sodium channels > SCN3A
  Target-based classification of drugs > Ion channels > Voltage-gated ion channels > Sodium channels > SCN4A
  Target-based classification of drugs > Ion channels > Voltage-gated ion channels > Sodium channels > SCN5A
  Target-based classification of drugs > Ion channels > Voltage-gated ion channels > Sodium channels > SCN8A
  Target-based classification of drugs > Ion channels > Voltage-gated ion channels > Sodium channels > SCN9A
  Target-based classification of drugs > Ion channels > Voltage-gated ion channels > Sodium channels > SCN10A
  Target-based classification of drugs > Ion channels > Voltage-gated ion channels > Sodium channels > SCN11A

Comment:
  Ester-type
  ATC code: N01BA04 S01HA08
  Chemical structure group: DG00800
  Product (DG00800): D00732<US>

Cross-references:
  CAS: 3858-89-7
  PubChem: 7847797
  LigandBox: D00732
  NIKKAJI: J383.182E
